Characterised fungal biosynthetic genes: orsellinaldehyde (FunBGCs)

Organism: Hericium erinaceus CBS 302.89

Genes, in cluster order
- herA: polyketide synthase HerA